AMP biosynthesis via de novo pathway in Phenylobacterium zucineum (strain HLK1)

Class: Purine metabolism

Sub-pathway: AMP from IMP
Step 1 of 2: Adenylosuccinate synthetase, gene purA (PHZ_c0407), UniProt B4RDX2, EC 6.3.4.4
  IMP + L-aspartate + GTP = N(6)-(1,2-dicarboxyethyl)-AMP + GDP + phosphate + 2 H(+) [RHEA:15753]
  Cofactors: Mg(2+)
  Location: Cytoplasm
  Evidence for the pathway: by sequence model
